Reaction: NADP+ + 5beta-Pregnan-3alpha,21-diol-20-one <-> H+ + NADPH + 5beta-Pregnan-21-ol-3,20-dione (SABIO-RK)

Mesocricetus auratus: 3alpha-hydroxysteroid dehydrogenase (A-specific) (EC 1.1.1.213). Source: Demonstration of 3 alpha(17 beta)-hydroxysteroid dehydrogenase distinct from 3 alpha-hydroxysteroid dehydrogenase in hamster liver (PMID 2317205).
  - 5beta-Pregnan-3alpha,21-diol-20-one + NADP+ => NADPH + 5beta-Pregnan-21-ol-3,20-dione + H+; tissue liver; rate law Michaelis-Menten; pH 7.5, 25 °C; Km(5beta-Pregnan-3alpha,21-diol-20-one) 5.5e-06 M, kcat/Km(5beta-Pregnan-3alpha,21-diol-20-one) 1.15e+05 M^-1 s^-1, concentration(NADP+) 0.0005 M, kcat 0.6333 s^-1, concentration(5beta-Pregnan-3alpha,21-diol-20-one) 1.1e-06 to 1.1e-05 M
Mus musculus: 3(or 17)alpha-hydroxysteroid dehydrogenase (EC 1.1.1.209), Akr1c21 (Q91WR5). Source: Characterization of two isoforms of mouse 3(17)alpha-hydroxysteroid dehydrogenases of the aldo-keto reductase family (PMID 15577209).
  - NADPH + H+ + 5beta-Pregnan-21-ol-3,20-dione => NADP+ + 5beta-Pregnan-3alpha,21-diol-20-one; tissue kidney; rate law Michaelis-Menten; recombinant; pH 7, 25 °C; Km(5beta-Pregnan-21-ol-3,20-dione) 4e-07 M, kcat/Km(5beta-Pregnan-21-ol-3,20-dione) 1.467e+06 M^-1 s^-1, kcat 0.5833 s^-1, concentration(NADPH) 0.0001 M
  - NADPH + 5beta-Pregnan-21-ol-3,20-dione + H+ => NADP+ + 5beta-Pregnan-3alpha,21-diol-20-one; tissue kidney; rate law Michaelis-Menten; recombinant; pH 7, 25 °C; concentration(NADPH) 0.0001 M, Km(5beta-Pregnan-21-ol-3,20-dione) 3e-07 M, kcat/Km(5beta-Pregnan-21-ol-3,20-dione) 2e+06 M^-1 s^-1, kcat 0.6 s^-1
  - NADP+ + 5beta-Pregnan-3alpha,21-diol-20-one => 5beta-Pregnan-21-ol-3,20-dione + H+ + NADPH; tissue kidney; rate law Michaelis-Menten; recombinant; pH 7, 25 °C; kcat 0.1467 s^-1, Km(5beta-Pregnan-3alpha,21-diol-20-one) 1.1e-06 M, concentration(NADP+) 0.00025 M, kcat/Km(5beta-Pregnan-3alpha,21-diol-20-one) 1.333e+05 M^-1 s^-1
Mus musculus: 3alpha-hydroxysteroid dehydrogenase (B-specific) (EC 1.1.1.50). Source: Purification and characterization of NADP+-dependent 3 alpha-hydroxysteroid dehydrogenase from mouse liver cytosol (PMID 3170514).
  - NADP+ + 5beta-Pregnan-3alpha,21-diol-20-one => 5beta-Pregnan-21-ol-3,20-dione + NADPH + H+; tissue liver; rate law Michaelis-Menten; pH 9.5, 25 °C; concentration(NADP+) 0.00025 M, Km(5beta-Pregnan-3alpha,21-diol-20-one) 1.1e-05 M, Vmax/Km(5beta-Pregnan-3alpha,21-diol-20-one) 9.067 katal M^-1 g^-1, Vmax 0.0001 mol s^-1 g^-1